Possible Homo sapiens genes, matched automatically to the figure's text: TLR2, BTK, IL1B, CXCL1

Caption: Schematic diagram representing the role of Bruton's tyrosine kinase (BTK) in the pathophysiology of sepsis. LPS is released from Gram-negative bacteria which activate the TLR4 signaling pathway and the release of PepG from Gram-positive bacteria activate the TLR2 signaling pathway. BTK is involved in the activation of TLR4 and TLR2 by binding to MyD88 and TRIF thus activating their representative signaling cascades. The activation of the MyD88 signaling pathway, leads to the activation of NF-κB and the production of pro-inflammatory cytokines. Additionally, BTK activates the NLRP3 inflammasome by binding to the ASC component of the inflammasome. Once active the NLRP3 inflammasome cleaves pro-IL-1β to active IL-1β. The production of chemokines from NF-κB activation results in the recruitment of neutrophils and macrophages. Excessive inflammation from the cytokine storm and innate immune cells results in multiple organ failure/injury. The use of BTK inhibitors such as ibrutinib or acalabrutinib supress sepsis-induced inflammation and thus multiple-organ failure/injury.
Paper: X-Linked Immunodeficient Mice With No Functional Bruton's Tyrosine Kinase Are Protected From Sepsis-Induced Multiple Organ Failure. Caroline E. O'Riordan, et al. Front Immunol. 2020;11:581758. PMC7580254, Figure 9
Pathway figure: Schematic diagram representing the role of Bruton's tyrosine kinase (BTK) in the pathophysiology of sepsis
